Mechanisms of estrogen signaling
The roles of estrogen and estrogen receptors in gastrointestinal disease. Changmei Chen, et al. Oncol Lett. 2019 Dec;18(6):5673-5680. PMC6865762, Figure 2

Mechanisms of estrogen signaling. Direct pathway: When estrogen binds to the nuclear receptor, it forms an estrogen-receptor complex, which changes the conformation of the receptor, forming a dipolymer and exposing the DNA binding region. The complex enters the nucleus through the nuclear pore in the form of a dipolymer. Activated ERα/β can directly combine with ERE and subsequently interacts with the target gene or with other transcription factors, forming a complex, which promotes activity of regulatory proteins located at the promoter sites of target genes. This results in an increase in the mRNA expression and thus potentially protein expression levels of the target gene. Indirect pathway: GPER is rapidly activated by intracellular PCAF combining with estrogen-like substances. Activated GPER directly associates with CBP/P300 and interacts with the target gene or with other transcription factors, forming complexes such as the proto-oncogene Fos/jun and SP-1, which promotes activity of regulatory proteins located at the promoter sites of target genes. ER, estrogen receptor; GPER, G protein-coupled estrogen receptor; CBP/P300, transcription complex auxiliary activation factor; PCAF, P300/CBP-related factors; ERE, estrogen response element.
